Organism: Homo sapiens
Assembly: Heterotrimer

Components:
- GTP (CHEBI:15996)
- Met-tRNA(Met) (CHEBI:16635)
- messenger RNA (CHEBI:33699)
- EIF2S1 (Eukaryotic translation initiation factor 2 subunit 1, UniProt P05198), 1 copy
- EIF2S2 (Eukaryotic translation initiation factor 2 subunit 2, UniProt P20042), 1 copy
- EIF2S3 (Eukaryotic translation initiation factor 2 subunit 3, UniProt P41091), 1 copy

Disease: MEHMO syndrome is characterised by severe intellectual deficit, epilepsy, microcephaly, hypogenitalism, and obesity. Growth delay and diabetes are also present. To date, it has been described in seven boys, all of whom died within the first two years of life. The causative gene has been localised to the 21.1-22.13p region of the X chromosome and the syndrome appears to result from mitochondrial dysfunction. [MONDO:0010258]
EC: 3.6.5.3
Rhea reactions: RHEA:19669
PDB structures: 6YBV
hu.MAP: huMAP3_05497.1
Evidence: physical interaction evidence used in manual assertion (ECO:0000353); emdb:EMD-10774
References: PMID 35031321, PMID 18639529, PMID 16288713, PMID 32883864, PMID 23063529

Complex: Eukaryotic translation initiation factor 2 complex
Complex Portal accession: CPX-2716
Also called: EIF2A-EIF2B-EIF2G complex; eIF2 complex

Guides the initiator methionyl-tRNA to the 40S ribosomal subunit (CPX-5223) as a eukaryotic translation initiation factor 2 (eIF2).GTP.Met-tRNAiMet) carrier complex. The resulting 43S complex, which also includes eIF3 (CPX-6036) and eIF1A, binds at or near the 5'-end of capped eukaryotic messenger RNAs. Recognition of the AUG codon translational start site by Met-tRNAi(Met) is accompanied by GTP hydrolysis (stimulated by the eIF5 complex), which subsequently releases Met-tRNA to the ribosomal peptidyl site, and converts eIF2-GTP to eIF2-GDP. Binding of nucleotide exchange factor eIF2B complex (CPX-429) replaces GDP again for GTP. This activity is inhibited when phosphorylated EIF2S1 binds to EIF2S3. Mutations in EIF2S3 affects complex formation and the development of severe neurological diseases.

Properties: Complex formation occurs when EIF2S3 assembles with EIF2S1 and EIF2S2 following a CDC123 (O75794) mediated conformational change in EIF2S3. This exposes EIF2S3's binding sites for EIF2S1 and EIF2S2. EIF2S1 binding to EIF2S3 displaces CDC123 to complete complex assembly. Interestingly, EIF2S1 and EIF2S2 bind to EIF2S3 in an independent manner.

Gene Ontology: eukaryotic translation initiation factor 2 complex (GO:0005850); translation initiation factor activity (GO:0003743); GTP binding (GO:0005525); regulation of translational initiation (GO:0006446)